MNXR157732: Galactolipid galactosyltransferase(18:1(9Z)/16:3(6Z,9Z,12Z))

Reaction: 1,2-Diacyl-sn-glycerol(20:5(5Z,8Z,11Z,14Z,17Z)/16:1(9Z)) (MNXM1091564) + Digalactosyl-diacylglycerol(18:1(9Z)/16:3(6Z,9Z,12Z)) (MNXM1092842) = 1,2-Diacyl-3-O-galactosyl-sn-glycerol(18:1(9Z)/16:3(6Z,9Z,12Z)) (MNXM1093375) + 1,2-Diacyl-3-O-galactosyl-sn-glycerol(20:5(5Z,8Z,11Z,14Z,17Z)/16:1(9Z)) (MNXM1093378)
Not balanced or not checked.
Compounds:
- 1,2-Diacyl-sn-glycerol(20:5(5Z,8Z,11Z,14Z,17Z)/16:1(9Z)) (MNXM1091564; biggM:12dgr205n31619Z)
- Digalactosyl-diacylglycerol(18:1(9Z)/16:3(6Z,9Z,12Z)) (MNXM1092842; biggM:dgdg1819Z163n4)
- 1,2-Diacyl-3-O-galactosyl-sn-glycerol(18:1(9Z)/16:3(6Z,9Z,12Z)) (MNXM1093375; biggM:mgdg1819Z163n4)
- 1,2-Diacyl-3-O-galactosyl-sn-glycerol(20:5(5Z,8Z,11Z,14Z,17Z)/16:1(9Z)) (MNXM1093378; biggM:mgdg205n31619Z)

The same reaction in each source database:
- BiGG GGGT_OLE_HDTE_8_h (Galactolipid galactosyltransferase(18:1(9Z)/16:3(6Z,9Z,12Z))): 1,2-Diacyl-sn-glycerol(20:5(5Z,8Z,11Z,14Z,17Z)/16:1(9Z)) + Digalactosyl-diacylglycerol(18:1(9Z)/16:3(6Z,9Z,12Z)) = 1,2-Diacyl-3-O-galactosyl-sn-glycerol(20:5(5Z,8Z,11Z,14Z,17Z)/16:1(9Z)) + 1,2-Diacyl-3-O-galactosyl-sn-glycerol(18:1(9Z)/16:3(6Z,9Z,12Z))
